Kinetic measurements of one enzymatic reaction (part 2 of 2)
Methanocaldococcus jannaschii: ribose-phosphate diphosphokinase (EC 2.7.6.1), prs (Q58761). Source: Novel class III phosphoribosyl diphosphate synthase: structure and properties of the tetrameric, phosphate-activated, non-allosterically inhibited enzyme from Methanocaldococcus jannaschii (PMID 16288921).
  - D-Ribose 5-phosphate + ATP => 5-Phospho-alpha-D-ribose 1-diphosphate + AMP; inhibited by alpha,beta-Methylene ATP; cofactor Mg2+; rate law Inhibition; recombinant; 85 °C; concentration(ATP) 0.0025 M, Ki(alpha,beta-Methylene ATP) 0.00085 ± 3.6e-05 M, concentration(unknown compound) 4e-05 M, concentration(alpha,beta-Methylene ATP) 0 to 0.005 M, concentration(Mg2+) 0.005 M, concentration(D-Ribose 5-phosphate) 0.01 M
  - D-Ribose 5-phosphate + ATP => 5-Phospho-alpha-D-ribose 1-diphosphate + AMP; cofactor Mg2+; rate law Ping Pong; recombinant; 85 °C; Km(D-Ribose 5-phosphate) 0.0028 ± 0.0015 M, Vmax 0.03667 ± 0.0145 mol s^-1 g^-1, Km(ATP) 0.0026 ± 0.0013 M, concentration(unknown compound) 4e-05 M, concentration(ATP) 7.5e-05 to 0.0012 M, concentration(Mg2+) 0.005 M, concentration(D-Ribose 5-phosphate) 0.0001 to 0.0016 M
  - D-Ribose 5-phosphate + ATP => AMP + 5-Phospho-alpha-D-ribose 1-diphosphate; inhibited by ADP; cofactor Mg2+; rate law Inhibition; recombinant; 85 °C; Hill coefficient(ADP) 1.1, Ki(ADP) 5.7e-05 ± 1e-06 M, concentration(ADP) 0 to 0.005 M, concentration(Mg2+) 0.005 M, concentration(unknown compound) 4e-05 M, concentration(ATP) 0.0025 M, concentration(D-Ribose 5-phosphate) 0.01 M
  - ATP + D-Ribose 5-phosphate => 5-Phospho-alpha-D-ribose 1-diphosphate + AMP; inhibited by ADP; cofactor Mg2+; rate law Inhibition; recombinant; 85 °C; concentration(Mg2+) 0.005 M, Ki(ADP) 0.00042 ± 2.6e-05 M, concentration(ATP) 0.01 M, concentration(D-Ribose 5-phosphate) 0.01 M, concentration(unknown compound) 4e-05 M, concentration(ADP) 0 to 0.005 M
Mycobacterium tuberculosis: ribose-phosphate diphosphokinase (EC 2.7.6.1), prs (P9WKE3). Source: Biochemical characterization of the Mycobacterium tuberculosis phosphoribosyl-1-pyrophosphate synthetase (PMID 21045009).
  - D-Ribose 5-phosphate + ATP => AMP + 5-Phospho-alpha-D-ribose 1-diphosphate; activated by Phosphate; cofactor Mn2+; concentration(Enzyme) 0.3 mg/ml, concentration(ATP) 0 to 0.00025 M, Hill coefficient(ATP) 1.68, concentration(Phosphate) 0.05 M, Vmax 0.01002 ± 0.001107 mol s^-1 g^-1, S_half(ATP) 6.265e-05 ± 1.204e-05 M, concentration(Mn2+) 0.002 M
  - D-Ribose 5-phosphate + ATP => AMP + 5-Phospho-alpha-D-ribose 1-diphosphate; activated by Phosphate; cofactor Mn2+; concentration(Mn2+) 0.002 M, kcat/Km(D-Ribose 5-phosphate) 7.43e+06 M^-1 s^-1, concentration(D-Ribose 5-phosphate) 0 to 0.00025 M, Vmax 0.008833 mol s^-1 g^-1, concentration(Phosphate) 0.05 M, concentration(Enzyme) 0.3 mg/ml, Km(D-Ribose 5-phosphate) 8.2e-06 ± 2.72e-06 M, concentration(ATP) 0.002 M
  - D-Ribose 5-phosphate + ATP => AMP + 5-Phospho-alpha-D-ribose 1-diphosphate; activated by Phosphate; inhibited by ADP; cofactor Mn2+; Ki(ADP) 0.00032 ± 5.351e-05 M, concentration(Enzyme) 0.3 mg/ml, concentration(ADP) 0.0001 to 0.002 M, concentration(Mn2+) 0.002 M, concentration(Phosphate) 0.05 M, concentration(D-Ribose 5-phosphate) 0 to 0.00025 M, concentration(ATP) 0.002 M
  - ATP + D-Ribose 5-phosphate => AMP + 5-Phospho-alpha-D-ribose 1-diphosphate; activated by Phosphate; inhibited by ADP; cofactor Mn2+; concentration(ADP) 0.0001 to 0.002 M, concentration(Mn2+) 0.002 M, concentration(ATP) 0 to 0.00025 M, concentration(Enzyme) 0.3 mg/ml, Ki(ADP) 0.000522 ± 4.578e-05 M, concentration(Phosphate) 0.05 M
Rattus norvegicus: ribose-phosphate diphosphokinase (EC 2.7.6.1).
  - ATP + D-Ribose 5-phosphate => 5-Phospho-alpha-D-ribose 1-diphosphate + AMP; rate law Michaelis-Menten; pH 7.4, 37 °C; concentration(D-Ribose 5-phosphate) 0.0002 M, concentration(ATP) 0 to 0.0004 M, Vmax 0.0001733 katal g^-1, concentration(Mg2+) 0.004 to 0.0044 M, concentration(Phosphate) 0.01 M, Km(ATP) 4.9e-05 M
  - D-Ribose 5-phosphate + ATP => 5-Phospho-alpha-D-ribose 1-diphosphate + AMP; rate law Michaelis-Menten; pH 7.4, 37 °C; concentration(Mg2+) 0.004 M, Vmax 0.0001733 katal g^-1, concentration(Phosphate) 0.01 M, Km(D-Ribose 5-phosphate) 6.4e-05 M, concentration(ATP) 0.0004 M
  - 5-Phospho-alpha-D-ribose 1-diphosphate + AMP => ATP + D-Ribose 5-phosphate; rate law Michaelis-Menten; pH 7.4, 37 °C; concentration(AMP) 0 to 0.002 M, Vmax 5.983e-05 katal g^-1, concentration(Mg2+) 0.004 M, concentration(5-Phospho-alpha-D-ribose 1-diphosphate) 0.00025 M, Km(AMP) 0.000117 M, concentration(Phosphate) 0.01 M
  - 5-Phospho-alpha-D-ribose 1-diphosphate + AMP => D-Ribose 5-phosphate + ATP; rate law Michaelis-Menten; recombinant; pH 7.4, 37 °C; concentration(Phosphate) 0.01 M, Km(AMP) 0.000125 M, Vmax 0.0001247 katal g^-1, concentration(Mg2+) 0.004 M, concentration(AMP) 0 to 0.002 M, concentration(5-Phospho-alpha-D-ribose 1-diphosphate) 0.00025 M
  - AMP + 5-Phospho-alpha-D-ribose 1-diphosphate => D-Ribose 5-phosphate + ATP; rate law Michaelis-Menten; recombinant; pH 7.4, 37 °C; concentration(5-Phospho-alpha-D-ribose 1-diphosphate) 0.00025 M, concentration(Mg2+) 0.004 M, Vmax 0.000134 katal g^-1, concentration(Phosphate) 0.01 M, concentration(AMP) 0 to 0.002 M, Km(AMP) 0.000123 M
  - 5-Phospho-alpha-D-ribose 1-diphosphate + AMP => D-Ribose 5-phosphate + ATP; rate law Michaelis-Menten; pH 7.4, 37 °C; concentration(Phosphate) 0.01 M, Km(5-Phospho-alpha-D-ribose 1-diphosphate) 2.89e-05 M, concentration(AMP) 0.002 M, Vmax 5.983e-05 katal g^-1, concentration(Mg2+) 0.004 M
  - 5-Phospho-alpha-D-ribose 1-diphosphate + AMP => D-Ribose 5-phosphate + ATP; rate law Michaelis-Menten; recombinant; pH 7.4, 37 °C; concentration(Phosphate) 0.01 M, concentration(AMP) 0.002 M, Vmax 0.0001247 katal g^-1, concentration(Mg2+) 0.004 M, Km(5-Phospho-alpha-D-ribose 1-diphosphate) 4.18e-05 M
  - AMP + 5-Phospho-alpha-D-ribose 1-diphosphate => D-Ribose 5-phosphate + ATP; rate law Michaelis-Menten; recombinant; pH 7.4, 37 °C; Km(5-Phospho-alpha-D-ribose 1-diphosphate) 4.02e-05 M, concentration(Mg2+) 0.004 M, concentration(AMP) 0.002 M, concentration(Phosphate) 0.01 M, Vmax 0.000134 katal g^-1
Rattus norvegicus: ribose-phosphate diphosphokinase (EC 2.7.6.1), Prps2 (P09330), Prps1 (P60892). Source: Purification and properties of phosphoribosyl pyrophosphate synthetase from rat liver (PMID 4358634).
  - D-Ribose 5-phosphate + ATP => 5-Phospho-alpha-D-ribose 1-diphosphate + AMP; tissue liver; activated by Mg2+, Phosphate; concentration(Mg2+) 0.005 M, concentration(D-Ribose 5-phosphate) 0.00071 M, concentration(ATP) 0.00079 M, specific enz. activity 2.083e-05 mol s^-1 g^-1, concentration(Phosphate) 0.02 M
  - D-Ribose 5-phosphate + ATP => 5-Phospho-alpha-D-ribose 1-diphosphate + AMP; tissue liver; cofactor Phosphate, Mg2+; rate law Michaelis-Menten; pH 8, 37 °C; Vmax 2.083e-05 mol s^-1 g^-1, Km(ATP) 0.00022 M, concentration(ATP) 0 to 0.01 M, concentration(D-Ribose 5-phosphate) 0.002 M, concentration(Phosphate) 0.1 M, concentration(Mg2+) 0.01 M
Rattus norvegicus: ribose-phosphate diphosphokinase (EC 2.7.6.1), Prps1 (P60892), Prps2 (P09330). Source: Purification and properties of phosphoribosyl pyrophosphate synthetase from rat liver (PMID 4358634).
  - ATP + D-Ribose 5-phosphate => AMP + 5-Phospho-alpha-D-ribose 1-diphosphate; tissue liver; cofactor Phosphate, Mg2+; rate law Michaelis-Menten; pH 8, 37 °C; concentration(Phosphate) 0.1 M, Vmax 2.083e-05 mol s^-1 g^-1, concentration(D-Ribose 5-phosphate) 0 to 0.0015 M, concentration(Mg2+) 0.01 M, Km(D-Ribose 5-phosphate) 0.00029 M, concentration(ATP) 0.0014 M
Rattus norvegicus: ribose-phosphate diphosphokinase (EC 2.7.6.1), Prps1 (P60892), Prps2 (P09330), Prpsap1 (Q63468), Prpsap2 (O08618), Prpsap2 (O08618). Source: Kinetic and regulatory properties of rat liver phosphoribosylpyrophosphate synthetase complex are partly distinct from those of isolated recombinant component catalytic subunits (PMID 9348095).
  - ATP + D-Ribose 5-phosphate => 5-Phospho-alpha-D-ribose 1-diphosphate + AMP; tissue liver; activated by Mg2+, Phosphate; rate law Activation; pH 7.4, 37 °C; Activation constant(Phosphate) 0.0018 M, concentration(ATP) 0.0004 M, concentration(D-Ribose 5-phosphate) 0.0002 M, concentration(Mg2+) 0.004 M
Salmonella typhimurium: ribose-phosphate diphosphokinase (EC 2.7.6.1), prs (P0A1V6). Source: Regulation and mechanism of phosphoribosylpyrophosphate synthetase. 3. Kinetic studies of the reaction mechanism (PMID 4324215).
  - D-Ribose 5-phosphate + ATP => 5-Phospho-alpha-D-ribose 1-diphosphate + AMP; activated by Phosphate, Mg2+; rate law Michaelis-Menten; 37 °C; concentration(ATP) 0.001 M, concentration(Mg2+) 0.01 M, concentration(Phosphate) 0.1 M, Km(D-Ribose 5-phosphate) 0.00022 M
  - D-Ribose 5-phosphate + ATP => 5-Phospho-alpha-D-ribose 1-diphosphate + AMP; activated by Phosphate, Mg2+; rate law Ordered Bi Bi; 37 °C; concentration(D-Ribose 5-phosphate) 0.0001 to 0.002 M, Vmax 0.00125 ± 2.333e-05 mol s^-1 g^-1, Ki(ATP) 6.4e-05 ± 1.1e-05 M, Km(D-Ribose 5-phosphate) 0.00016 ± 1.3e-05 M, concentration(Mg2+) 0.01 M, concentration(ATP) 2.7e-05 to 0.000968 M, concentration(Phosphate) 0.05 M, Km(ATP) 4.6e-05 ± 3e-06 M
  - AMP + 5-Phospho-alpha-D-ribose 1-diphosphate => ATP + D-Ribose 5-phosphate; activated by Mg2+, Phosphate; rate law Ordered Bi Bi; 37 °C; concentration(AMP) 4.7e-05 to 0.00094 M, Km(5-Phospho-alpha-D-ribose 1-diphosphate) 0.00029 ± 0.00051 M, Km(AMP) 0.00032 ± 7e-05 M, Vmax 0.0001 ± 8.667e-06 mol s^-1 g^-1, concentration(Phosphate) 0.05 M, concentration(5-Phospho-alpha-D-ribose 1-diphosphate) 1.8e-05 to 0.00045 M, concentration(Mg2+) 0.01 M, Ki(5-Phospho-alpha-D-ribose 1-diphosphate) 0.00024 ± 7.6e-05 M
  - D-Ribose 5-phosphate + ATP => 5-Phospho-alpha-D-ribose 1-diphosphate + AMP; activated by Phosphate, Mg2+; rate law Noncompetitive product inhibition; 37 °C; concentration(Mg2+) 0.01 M, Km(ATP) 4.6e-05 ± 3e-06 M, Vmax 0.00125 ± 2.333e-05 mol s^-1 g^-1, concentration(ATP) 2.5e-05 to 0.0002 M, concentration(Phosphate) 0.05 M, concentration(D-Ribose 5-phosphate) 0.002 M, Ki(AMP) 0.0019 ± 0.00051 M, concentration(AMP) 0 to 0.0008 M
  - D-Ribose 5-phosphate + ATP => 5-Phospho-alpha-D-ribose 1-diphosphate + AMP; activated by Mg2+, Phosphate; rate law Noncompetitive product inhibition; 37 °C; concentration(D-Ribose 5-phosphate) 0.0001 to 0.002 M, concentration(AMP) 0 to 0.002 M, Ki(AMP) 0.00107 ± 0.00021 M, Km(D-Ribose 5-phosphate) 0.00016 ± 1.3e-05 M, concentration(Mg2+) 0.01 M, concentration(ATP) 0.00024 M, concentration(Phosphate) 0.05 M, Vmax 0.00125 ± 2.333e-05 mol s^-1 g^-1
  - D-Ribose 5-phosphate + ATP => AMP + 5-Phospho-alpha-D-ribose 1-diphosphate; activated by Mg2+, Phosphate; rate law Competitive product inhibition; 37 °C; concentration(5-Phospho-alpha-D-ribose 1-diphosphate) 0 to 0.00088 M, concentration(Mg2+) 0.01 M, Km(ATP) 4.6e-05 ± 3e-06 M, concentration(Phosphate) 0.05 M, concentration(ATP) 2e-05 to 0.0002 M, Ki(5-Phospho-alpha-D-ribose 1-diphosphate) 0.00148 ± 0.00024 M, concentration(D-Ribose 5-phosphate) 0.004 M, Vmax 0.00125 ± 2.333e-05 mol s^-1 g^-1
  - D-Ribose 5-phosphate + ATP => AMP + 5-Phospho-alpha-D-ribose 1-diphosphate; activated by Phosphate, Mg2+; rate law Noncompetitive product inhibition; 37 °C; concentration(ATP) 4.7e-05 M, concentration(Phosphate) 0.05 M, concentration(5-Phospho-alpha-D-ribose 1-diphosphate) 0 to 0.0007 M, Ki(5-Phospho-alpha-D-ribose 1-diphosphate) 0.00047 ± 0.00026 M, concentration(D-Ribose 5-phosphate) 0.0001 to 0.0005 M, Km(D-Ribose 5-phosphate) 0.00016 ± 0.00013 M, Vmax 0.00125 ± 2.333e-05 mol s^-1 g^-1, concentration(Mg2+) 0.01 M
  - 5-Phospho-alpha-D-ribose 1-diphosphate + AMP => D-Ribose 5-phosphate + ATP; activated by Mg2+, Phosphate; rate law Noncompetitive product inhibition; 37 °C; Km(AMP) 0.00032 ± 7e-05 M, concentration(5-Phospho-alpha-D-ribose 1-diphosphate) 9e-05 M, concentration(Mg2+) 0.01 M, Vmax 0.0001 ± 8.667e-06 mol s^-1 g^-1, concentration(AMP) 5e-05 to 0.001 M, concentration(D-Ribose 5-phosphate) 0 to 0.0005 M, Ki(D-Ribose 5-phosphate) 7e-05 ± 2.8e-05 M, concentration(Phosphate) 0.05 M
  - ATP + D-Ribose 5-phosphate => 5-Phospho-alpha-D-ribose 1-diphosphate + AMP; activated by Mg2+, Phosphate; rate law Michaelis-Menten; 37 °C; concentration(Mg2+) 0.01 M, Km(D-Ribose 5-phosphate) 0.00025 M, concentration(Phosphate) 0.1 M
  - ATP + D-Ribose 5-phosphate => AMP + 5-Phospho-alpha-D-ribose 1-diphosphate; activated by Phosphate, Mg2+; inhibited by Ca2+; concentration(D-Ribose 5-phosphate) 0.005 M, concentration(Ca2+) 0 to 0.001 M, concentration(ATP) 0.002 M, concentration(Phosphate) 0.05 M, IC50(Ca2+) 5e-05 M, concentration(Mg2+) 0.01 M
Spinacia oleracea: ribose-phosphate diphosphokinase (EC 2.7.6.1), PRS4 (Q9XGA1). Source: Implications of secondary structure prediction and amino acid sequence comparison of class I and class II phosphoribosyl diphosphate synthases on catalysis, regulation, and quaternary structure (PMID 11604537).
  - ATP + D-Ribose 5-phosphate => AMP + 5-Phospho-alpha-D-ribose 1-diphosphate; activated by Mg2+; rate law Sequential ordered Bi Bi; recombinant; pH 7.6, 37 °C; Km(ATP) 7.7e-05 ± 1e-05 M, concentration(D-Ribose 5-phosphate) 0.000125 to 0.002 M, concentration(ATP) 5e-05 to 0.001 M, Vmax 0.00027 ± 8.333e-06 mol s^-1 g^-1, concentration(Mg2+) 0.005 M, Km(D-Ribose 5-phosphate) 4.8e-05 ± 1.2e-05 M
  - D-Ribose 5-phosphate + ATP => 5-Phospho-alpha-D-ribose 1-diphosphate + AMP; activated by Mg2+; rate law Noncompetitive product inhibition; recombinant; pH 7.6, 37 °C; concentration(D-Ribose 5-phosphate) 0.0001 to 0.002 M, concentration(Mg2+) 0.005 M, Ki(AMP) 0.0039 ± 0.00057 M, concentration(ATP) 0.001 M, Ki(AMP) 0.00038 ± 6.3e-05 M, concentration(AMP) 0 to 0.002 M
  - D-Ribose 5-phosphate + ATP => 5-Phospho-alpha-D-ribose 1-diphosphate + AMP; activated by Mg2+; rate law Noncompetitive product inhibition; recombinant; pH 7.6, 37 °C; concentration(Mg2+) 0.005 M, concentration(D-Ribose 5-phosphate) 0.0001 to 0.002 M, concentration(5-Phospho-alpha-D-ribose 1-diphosphate) 0 to 0.002 M, Ki(5-Phospho-alpha-D-ribose 1-diphosphate) 0.00033 ± 3.6e-05 M, Ki(5-Phospho-alpha-D-ribose 1-diphosphate) 0.0022 ± 0.00014 M, concentration(ATP) 0.001 M
  - ATP + D-Ribose 5-phosphate => AMP + 5-Phospho-alpha-D-ribose 1-diphosphate; activated by Mg2+; rate law Noncompetitive product inhibition; recombinant; pH 7.6, 37 °C; concentration(Mg2+) 0.005 M, concentration(D-Ribose 5-phosphate) 0.001 M, Ki(AMP) 0.0056 ± 0.0016 M, concentration(AMP) 0 to 0.002 M, concentration(ATP) 5e-05 to 0.001 M, Ki(AMP) 0.00043 ± 6.2e-05 M
  - D-Ribose 5-phosphate + ATP => AMP + 5-Phospho-alpha-D-ribose 1-diphosphate; activated by Mg2+; rate law Competitive product inhibition; recombinant; pH 7.6, 37 °C; concentration(D-Ribose 5-phosphate) 0.001 M, concentration(ATP) 0.0001 to 0.002 M, Ki(5-Phospho-alpha-D-ribose 1-diphosphate) 0.00016 ± 8e-06 M, concentration(5-Phospho-alpha-D-ribose 1-diphosphate) 0 to 0.002 M, concentration(Mg2+) 0.005 M
  - D-Ribose 5-phosphate + ATP => 5-Phospho-alpha-D-ribose 1-diphosphate + AMP; activated by Mg2+; inhibited by ADP; rate law Competitive inhibition; recombinant; pH 7.6, 37 °C; concentration(ATP) 0.0002 to 0.002 M, concentration(ADP) 0 to 0.002 M, concentration(Mg2+) 0.005 M, concentration(D-Ribose 5-phosphate) 0.001 M, Ki(ADP) 0.00011 ± 7e-06 M

Reaction: ATP + D-Ribose 5-phosphate <-> AMP + 5-Phospho-alpha-D-ribose 1-diphosphate (SABIO-RK)